L-serine biosynthesis in Bacteroides fragilis (strain ATCC 25285 / DSM 2151 / CCUG 4856 / JCM 11019 / LMG 10263 / NCTC 9343 / Onslow / VPI 2553 / EN-2)

Class: Amino-acid biosynthesis

Sub-pathway: L-serine from 3-phospho-D-glycerate
Step 2 of 3: Phosphoserine aminotransferase, gene serC (BF2072), UniProt Q5LDN9, EC 2.6.1.52
  O-phospho-L-serine + 2-oxoglutarate = 3-phosphooxypyruvate + L-glutamate [RHEA:14329]
  4-(phosphooxy)-L-threonine + 2-oxoglutarate = (R)-3-hydroxy-2-oxo-4-phosphooxybutanoate + L-glutamate [RHEA:16573]
  Cofactors: pyridoxal 5'-phosphate
  Location: Cytoplasm
  Function: Catalyzes the reversible conversion of 3-phosphohydroxypyruvate to phosphoserine and of 3-hydroxy-2-oxo-4-phosphonooxybutanoate to phosphohydroxythreonine.
  Evidence for the pathway: by sequence model
